Curated chemical-gene interactions, Comparative Toxicogenomics Database
Organism: Mus musculus

Effects on cell and tissue processes:
- the compound results in decreased cellular metabolic process, in Hepatocytes, Cells, Cultured (PMID 32470494)

Compound: Synthetic Cathinone (MeSH D000094982)
